13 reactions in ModelSEED biochemistry, ordered through shared intermediates.

1. rxn03492 | precorrin-6Y:NADP+ oxidoreductase | NADP + Precorrin 6B <=> NADPH + H+ + Precorrin 6A | EC 1.3.1.54
2. rxn05005 | S-adenosyl-L-methionine:uroporphyrinogen-III C-methyltransferase | S-Adenosyl-L-methionine + UroporphyrinogenIII <=> S-Adenosyl-homocysteine + H+ + Precorrin 1 | EC 2.1.1.107
3. rxn05006 | S-adenosyl-L-methionine:precorrin-1 C-methyltransferase | S-Adenosyl-L-methionine + Precorrin 1 <=> S-Adenosyl-homocysteine + Precorrin 2 | EC 2.1.1.107
4. rxn02775 | S-adenosyl-L-methionine:precorrin-4 C20-methyltransferase | S-Adenosyl-L-methionine + Precorrin 2 <=> S-Adenosyl-homocysteine + H+ + Precorrin 3A | EC 2.1.1.130
5. rxn03532 | precorrin-3A,NADH:oxygen oxidoreductase (20-hydroxylating) | NADH + O2 + 2 H+ + Precorrin 3A <=> H2O + NAD + Precorrin 3B | EC 1.14.13.83
6. rxn03513 | S-adenosyl-L-methionine:precorrin-3B C17-methyltransferase | S-Adenosyl-L-methionine + Precorrin 3B <=> S-Adenosyl-homocysteine + 2 H+ + Precorrin 4 | EC 2.1.1.131
7. rxn03514 | S-adenosyl-L-methionine:precorrin-4 C11 methyltransferase | S-Adenosyl-L-methionine + Precorrin 4 <=> S-Adenosyl-homocysteine + H+ + Precorrin 5 | EC 2.1.1.133
8. rxn03534 | R05219 | H2O + S-Adenosyl-L-methionine + Precorrin 5 <=> S-Adenosyl-homocysteine + Acetate + 2 H+ + Precorrin 6A | EC 2.1.1.152
9. rxn47487 | unnamed reaction | S-Adenosyl-L-methionine + Precorrin 6B <=> CO2 + S-Adenosyl-homocysteine + precorrin-7
10. rxn42977 | unnamed reaction | S-Adenosyl-L-methionine + precorrin-7 <=> S-Adenosyl-homocysteine + 2 H+ + Precorrin 8
11. rxn03512 | Precorrin 8X 11,12-methylmutase | 2 H+ + Precorrin 8 <=> Hydrogenobyrinate | EC 5.4.1.2, 5.4.99.61
12. rxn06887 | R05224 | 2 H2O + 2 ATP + 2 L-Glutamine + Hydrogenobyrinate <=> 2 ADP + 2 Phosphate + 2 L-Glutamate + 2 H+ + Hydrogenobyrinate diamide | EC 6.3.5.9
13. rxn03542 | hydrogenobyrinic-acid-a,c-diamide:cobalt cobalt-ligase (ADP-forming) | H2O + ATP + Co2+ + Hydrogenobyrinate diamide <=> ADP + Phosphate + 2 H+ + Cob(II)yrinate diamide | EC 6.6.1.2

The MetaCyc pathway above is cob(II)yrinate a,c-diamide biosynthesis II (late cobalt incorporation).
Classes: cob(II)yrinate a,c-diamide biosynthesis; Adenosylcobalamin de novo Biosynthesis; Adenosylcobamide Biosynthesis; Cobamide de novo Biosynthesis; Cobamide Biosynthesis; Vitamin Biosynthesis; Cofactor, Prosthetic Group, Electron Carrier, and Vitamin Biosynthesis
Contained in: adenosylcobalamin biosynthesis II (aerobic)